2
Organism: Homo sapiens

Complexes listed under this subunit:
C4A x2, C4B x4 [PDB; PDB:6ysq]
C3 convertase complex: C2, C4A, C4B [SIGNOR]
Classical and lectin pathway C3 convertase complex C4b2a-B: C2, C4B x3 [ComplexPortal; PMID 6906228, 26489954, 19783065, 12878586, 14755292, 19302245, 2898251, 12440962]